Molecular indices of viral disease development in wild migrating salmon.
Molecular indices of viral disease development in wild migrating salmon. Kristina M. Miller, et al. Conserv Physiol. 2017;5(1):cox036. PMC5499884, Figure 10:

Gene network constructed based a 27-gene VDD panel identified to mammalian genes based on their gene symbols, showing key regulators (IFNG highlighted in green) and nearest neighbors (no highlight) overlaid onto the cell to show localization of protein activity. Analysis performed in Pathway Studio (Elsevier, Amsterdam). Fourteen VDD genes mapping to mammalian genes (IFH1, HERC6, RSAD2, DDX58, CD9, MX1, IFIT5, STAT1, XAF1, MX1, RNF213, TRIM21, USP18) are found within this gene network (highlighted in blue).

Automatic matches of the figure's words to Homo sapiens gene names (unchecked): EIF2AK2, IL4, IL27, TLR4, MAVS, STAT2, IL17A, HERC6, ERBB2, USP18, PIAS4, IRF9, CCL2, MX1, IFIH1, CD68, TLR9, TLR3, IRF1, XAF1, IFNG, EGFR, PSMB8, MAPK8, PSMB9, IRF7, MTOR, FGF2, FOS, PLAUR, VEGFA, TLR7, RNF125, TP53, IL2, MAPK14, EGF, SRC, F2, TGFB1, MAP2K1
